A KEGG ortholog group

[Pathways]
- Wnt signaling pathway (map04310)

[Diseases]
- Keipert syndrome (H02326)

[Functional classification]
- KEGG Orthology (KO) > Brite Hierarchies > Protein families: signaling and cellular processes > Proteoglycans
- KEGG Orthology (KO) > Brite Hierarchies > Protein families: signaling and cellular processes > Glycosylphosphatidylinositol (GPI)-anchored proteins
- Proteoglycans > Cell surface proteoglycans > Glypican family (GPI-anchored HSPG)
- Glycosylphosphatidylinositol (GPI)-anchored proteins > Others

Name of this ortholog: glypican 4
KEGG ortholog K08110
Symbol: GPC4

[Genes in model organisms]
- Homo sapiens (human): GPC4
- Mus musculus (house mouse): Gpc4
- Drosophila melanogaster (fruit fly): dlp
- Rattus norvegicus (rat): Gpc4
- Danio rerio (zebrafish): gpc4

[References]
- Veugelers M et al. GPC4, the gene for human K-glypican, flanks GPC3 on xq26: deletion of the GPC3-GPC4 gene cluster in one family with Simpson-Golabi-Behmel syndrome. Genomics 53:1-11 (1998) PMID:9787072
